A KEGG ortholog group

## Reactions catalysed
  ATP + Creatine <=> ADP + Phosphocreatine (R01881)

## Pathways
  Arginine and proline metabolism (map00330)
  Metabolic pathways (map01100)
  Cytoskeleton in muscle cells (map04820)

## Modules
  Creatine pathway (M00047)

## Functional classification
  Enzymes > 2. Transferases > 2.7  Transferring phosphorus-containing groups > 2.7.3  Phosphotransferases with a nitrogenous group as acceptor > 2.7.3.2  creatine kinase

This ortholog is creatine kinase M-type.
KEGG ortholog K27382
Symbol: CKM
EC: 2.7.3.2

## Genes in model organisms
  Homo sapiens (human): CKM
  Mus musculus (house mouse): Ckm
  Rattus norvegicus (rat): Ckm
  Danio rerio (zebrafish): ckma, zgc:172076, ckmb

## Cross-references
  GO: 0004111

## References
  Rosenberg UB et al. Molecular cloning and expression during myogenesis of sequences coding for M-creatine kinase. Proc Natl Acad Sci U S A 79:6589-92 (1982) PMID:6959139
  Perryman MB et al. Isolation and sequence analysis of a full-length cDNA for human M creatine kinase. Biochem Biophys Res Commun 140:981-9 (1986) PMID:3778496
